Candidate Homo sapiens genes, from OCR of the figure and alias matching: NLRP3, GSDMD, TLR4

Caption: Pyroptosis pathway. DAMPs and PAMPs activate inflammasomes, such as AIM2 and NLRP3, which initiate the classical pyroptotic pathway through the activation of caspase-8 and caspase-1. In the non-classical pathway, cytosolic lipopolysaccharide forms an inflammasome complex that activates caspase-4, caspase-5, and caspase-11. These enzymes induce pyroptosis by cleaving GSDMD and generating its activated form, which subsequently translocates to the plasma membrane, associates with phospholipids, and initiates pore formation. This series of events compromises membrane integrity, induces cytoplasmic swelling, and promotes the release of intracellular contents, ultimately resulting in cell death. By BioRender (https://BioRender.com/h37i302)
Paper: PANoptosis as a Potential Therapeutic Target in Drug-Induced Liver Injury: A Narrative Review. Xinru Zhang, et al. J Inflamm Res. 2026;19(NA). PMC12998668, F3
Pathway figure: Pyroptosis pathway
